Participants:
- resolvin D1 [resolvin D1(1−)]: CHEBI:132079; formula C22H31O5, charge -1; SMILES CC/C=C\C[C@H](O)/C=C/C=C\C=C\C=C\[C@@H](O)[C@@H](O)C/C=C\CCC(=O)[O-]
- NAD(+) [NAD(1−)]: CHEBI:57540; formula C21H26N7O14P2, charge -1; SMILES NC(=O)c1ccc[n+]([C@@H]2O[C@H](COP(=O)([O-])OP(=O)([O-])OC[C@H]3O[C@@H](n4cnc5c(N)ncnc54)[C@H](O)[C@@H]3O)[C@@H](O)[C@H]2O)c1
- 17-oxoresolvin D1 [17-oxoresolvin D1(1−)]: CHEBI:132081; formula C22H29O5, charge -1; SMILES CC/C=C\CC(=O)/C=C/C=C\C=C\C=C\[C@@H](O)[C@@H](O)C/C=C\CCC(=O)[O-]
- NADH [NADH(2−)]: CHEBI:57945; formula C21H27N7O14P2, charge -2; SMILES NC(=O)C1=CN([C@@H]2O[C@H](COP(=O)([O-])OP(=O)([O-])OC[C@H]3O[C@@H](n4cnc5c(N)ncnc54)[C@H](O)[C@@H]3O)[C@@H](O)[C@H]2O)C=CC1
- H(+) [hydron]: CHEBI:15378; formula H, charge 1; SMILES [H+]
Reaction SMILES (left to right): CC/C=C\C[C@H](O)/C=C/C=C\C=C\C=C\[C@@H](O)[C@@H](O)C/C=C\CCC(=O)[O-].NC(=O)C1=CC=C[N+]([C@@H]2O[C@H](COP(=O)([O-])OP(=O)([O-])OC[C@H]3O[C@@H](N4C=NC5=C4N=CN=C5N)[C@H](O)[C@@H]3O)[C@@H](O)[C@H]2O)=C1>>CC/C=C\CC(=O)/C=C/C=C\C=C\C=C\[C@@H](O)[C@@H](O)C/C=C\CCC(=O)[O-].NC(=O)C1=CN([C@@H]2O[C@H](COP(=O)([O-])OP(=O)([O-])OC[C@H]3O[C@@H](N4C=NC5=C4N=CN=C5N)[C@H](O)[C@@H]3O)[C@@H](O)[C@H]2O)C=CC1.[H+]
Status: approved, chemically balanced.

Enzymes curated in Swiss-Prot (6 proteins, 6 organisms):
- Homo sapiens (Human): HPGD, 15-hydroxyprostaglandin dehydrogenase [NAD(+)] (P15428; physiological direction left-to-right; experimental; PMID:22844113)
- Bos taurus (Bovine): HPGD, 15-hydroxyprostaglandin dehydrogenase [NAD(+)] (Q3T0C2; physiological direction left-to-right; by similarity)
- Cavia porcellus (Guinea pig): HPGD, 15-hydroxyprostaglandin dehydrogenase [NAD(+)] (P70684; physiological direction left-to-right; by similarity)
- Macaca fascicularis (Crab-eating macaque) (Cynomolgus monkey): HPGD, 15-hydroxyprostaglandin dehydrogenase [NAD(+)] (Q8MJY8; physiological direction left-to-right; by similarity)
- Mus musculus (Mouse): Hpgd, 15-hydroxyprostaglandin dehydrogenase [NAD(+)] (Q8VCC1; physiological direction left-to-right; by similarity)
- Rattus norvegicus (Rat): Hpgd, 15-hydroxyprostaglandin dehydrogenase [NAD(+)] (O08699; physiological direction left-to-right; by similarity)

Literature: PMID:17244615, PMID:22844113

These participants make up RHEA:50128: resolvin D1 + NAD(+) = 17-oxoresolvin D1 + NADH + H(+)
